Regulated operon: yfhO
Organism: Bacillus subtilis 168
Source: DBTBS 4.1

Genes
Genes Synonyms Direction Genome position Function COG ID
yfhO
+ 931879..934464 COG4485S

Operon evidence: Genome analysis; downstream gene is on the opposite strand
Reference: Genbank D85082

Promoters

No Data

Terminator

Terminator sequence Absolute position Position from stop codon Free energy [kcal/mol] Downstream of
AAAAAGCCCGGCTCTATATAGAGCCGAGCTTTAATTTTTTCTGA
     >>>>>>>>>>    <<<<<<<<<<
934449..934472
-15..8
-15.6
yfhO
